Reaction: H(+) [side 1] + ADP [side 1] + Sm (D18:1/22:0), Sphingomyelin [side 2] + phosphate [side 1] = ATP [side 1] + Sm (D18:1/22:0), Sphingomyelin [side 1] + H2O [side 1]
Mass and charge balanced. Transport between compartments.
Compounds:
- H(+) (MNXM1; mnx:PROTON), H, charge 1, SMILES [H+]
- ADP (MNXM40333; chebi:456216), C10H12N5O10P2, charge -3, SMILES NC1=NC=NC2=C1N=CN2[C@@H]1O[C@H](COP(=O)([O-])OP(=O)([O-])[O-])[C@@H](O)[C@H]1O
- Sm (D18:1/22:0), Sphingomyelin (MNXM744898; biggM:sphmyln18122_hs), C45H92N2O6P, charge 1, SMILES CCCCCCCCCCCCC/C=C/C(O)C(COP(=O)(O)OCC[N+](C)(C)C)NC(=O)CCCCCCCCCCCCCCCCCCCCC
- phosphate (MNXM9; chebi:43474), HO4P, charge -2, SMILES [H]OP(=O)([O-])[O-]
- ATP (MNXM3; chebi:30616), C10H12N5O13P3, charge -4, SMILES NC1=NC=NC2=C1N=CN2[C@@H]1O[C@H](COP(=O)([O-])OP(=O)([O-])OP(=O)([O-])[O-])[C@@H](O)[C@H]1O
- H2O (WATER; mnx:WATER), H2O, charge 0, SMILES [H]O[H]

The same reaction in each source database:
- BiGG: ADP C10H12N5O10P2 [cytosol] + H+ [cytosol] + Phosphate [cytosol] + Sm (D18:1/22:0), Sphingomyelin [extracellular] = ATP C10H12N5O13P3 [cytosol] + H2O H2O [cytosol] + Sm (D18:1/22:0), Sphingomyelin [cytosol]

Names: Transport of Sphingomyelin (D18:1/22:0), Active Transport

Source identifiers: BiGG SPHMYLN18122_hs_ATPt
MetaNetX MNXR162749
